Tricarboxylic acid cycle in Corynebacterium diphtheriae (strain ATCC 700971 / NCTC 13129 / Biotype gravis)

Class: Carbohydrate metabolism

Sub-pathway: oxaloacetate from (S)-malate (quinone route)
Step 1 of 1: Probable malate:quinone oxidoreductase, gene mqo (DIP1492), UniProt Q6NGL9, EC 1.1.5.4
  (S)-malate + a quinone = a quinol + oxaloacetate [RHEA:46012]
  Cofactors: FAD
  Evidence for the pathway: by sequence model

Sub-pathway: isocitrate from oxaloacetate
Step 2 of 2: Aconitate hydratase A, gene acn (DIP1283), UniProt Q6NH63, EC 4.2.1.3, 4.2.1.99
  citrate = D-threo-isocitrate [RHEA:10336]
  (2S,3R)-3-hydroxybutane-1,2,3-tricarboxylate = 2-methyl-cis-aconitate + H2O [RHEA:17941]
  Cofactors: [4Fe-4S] cluster
  Evidence for the pathway: by similarity
